benzoate(in) = benzoate(out)
Rhea reaction RHEA:32811

Left side:
- benzoate (inside): CHEBI:16150; formula C7H5O2, charge -1; SMILES O=C([O-])c1ccccc1
Right side:
- benzoate (outside): CHEBI:16150; formula C7H5O2, charge -1; SMILES O=C([O-])c1ccccc1
Reaction SMILES (left to right): O=C([O-])C1=CC=CC=C1>>O=C([O-])C1=CC=CC=C1
Status: approved, transport across a membrane, chemically balanced.
